Category: Ehlers-Danlos Syndrome, Type IV
Organism: Homo sapiens
Source: DisGeNet, disease

Members (3):
1. COL3A1, COL5A1, SLC39A13